Possible Homo sapiens genes, matched automatically to the figure's text: CLDN2, CLDN5, CLDN8

Caption: Paracellular intestinal barrier in health and inflammation. The paracellular barrier in healthy distal intestinal tissue is characterized by high expression levels of barrier-forming TJ proteins, which leads to a low paracellular permeability. In inflammation, the TJ barrier is disturbed. Channel-forming claudins are up-regulated in their expression (eg, by TNF-α or IL13), leading to an increased permeability for ions and water (pore pathway). Barrier-forming TJ proteins are down-regulated and can also be shifted into subjunctional regions or into endosomes, which further destabilizes the TJ barrier. Occludin, which is, besides tricellulin, involved in regulation of permeability for macromolecules, is also down-regulated by inflammatory processes (eg, by TNF-α or interferon-γ), leading to increased paracellular permeability for macromolecules (leak-pathway). IFN, interferon.
Paper: Mend Your Fences. Eva Martini, et al. Cell Mol Gastroenterol Hepatol. 2017 Jul;4(1):33-46. PMC5439240, F2
Pathway figure: Paracellular intestinal barrier in health and inflammation
